# hsa-miR-6501-3p

Organism: Homo sapiens
Source: miRTarBase
Content: experimentally tested microRNA to target interactions; genes are those of the organism named

Weak evidence from HITS-CLIP, PMID 19536157 (11):
ARHGAP32, COA4, CRCP, CUL4A, FNDC3B, KLF13, MN1, NECAB3, PPP1R26, SH3D19, TGFBRAP1

Weak evidence from HITS-CLIP, PMID 23313552 (7):
TBXA2R, TPGS1, AVL9, TMEM184C, HACD2, MCTS1, TMEM248

Weak evidence from HITS-CLIP, PMID 23824327 (26):
- AGTPBP1 (ATP/GTP binding carboxypeptidase 1)
- ANKRD42 (ankyrin repeat domain 42)
- ARHGAP35 (Rho GTPase activating protein 35)
- BSND (barttin CLCNK type accessory subunit beta)
- BUD23 (BUD23 rRNA methyltransferase and ribosome maturation factor)
- CD209 (CD209 molecule)
- CHAF1B (chromatin assembly factor 1 subunit B)
- COX7A2L (cytochrome c oxidase subunit 7A2 like)
- EPCIP (exosomal polycystin 1 interacting protein)
- GK5 (glycerol kinase 5)
- GPR75 (G protein-coupled receptor 75)
- HSD17B12 (hydroxysteroid 17-beta dehydrogenase 12)
- KLHDC8A (kelch domain containing 8A)
- MAGT1 (magnesium transporter 1)
- MICA (MHC class I polypeptide-related sequence A)
- NDUFA10 (NADH:ubiquinone oxidoreductase subunit A10)
- RNF115 (ring finger protein 115)
- SC5D (sterol-C5-desaturase)
- SLC11A2 (solute carrier family 11 member 2)
- TACO1 (translational activator of cytochrome c oxidase I)
- TBC1D15 (TBC1 domain family member 15)
- TMEM170A (transmembrane protein 170A)
- UTP4 (UTP4 small subunit processome component)
- VEGFC (vascular endothelial growth factor C)
- WDR73 (WD repeat domain 73)
- ZBTB3 (zinc finger and BTB domain containing 3)

Weak evidence from HITS-CLIP, PMID 24906430 (3):
- GGA2 (golgi associated, gamma adaptin ear containing, ARF binding protein 2)
- ITGBL1 (integrin subunit beta like 1)
- TANGO2 (transport and golgi organization 2 homolog)

Weak evidence from HITS-CLIP, PMID 27418678 (4):
PIN1, OTULIN, SSBP2, ZNF730

Weak evidence from PAR-CLIP, HITS-CLIP, PMID 21572407 (1):
- IRGQ (immunity related GTPase Q)

Weak evidence from PAR-CLIP, PMID 20371350 (6):
RTL8C, PLPBP, ACVR1B, LRPAP1, RO60, RACGAP1

Weak evidence from PAR-CLIP, PMID 21572407 (19):
ALOX15, ARHGAP18, ATG14, C18orf32, CEP104, ERCC1, GOSR1, GTF2B, JARID2, MORF4L1, MRPS10, ORC1, PDZD2, PRRG4, QTRT2, SLC25A43, SYNJ2BP, WDR12, ZNF460

Weak evidence from PAR-CLIP, PMID 22012620 (7):
BARD1 CCDC25 DDX6 MLEC SLC1A7 TAF1D TNRC6A

Weak evidence from PAR-CLIP, PMID 22100165 (1):
DMRT2

Weak evidence from PAR-CLIP, PMID 23446348 (10):
- AXIN2 (axin 2)
- IPO5 (importin 5)
- PPIL1 (peptidylprolyl isomerase like 1)
- MECP2 (methyl-CpG binding protein 2)
- ONECUT3 (one cut homeobox 3)
- OBI1 (ORC ubiquitin ligase 1)
- KIF6 (kinesin family member 6)
- NLGN4X (neuroligin 4 X-linked)
- DYNLL2 (dynein light chain LC8-type 2)
- KLHL15 (kelch like family member 15)

Weak evidence from PAR-CLIP, PMID 23592263 (19):
KLHDC3, KLHL12, SCD, FSCN1, CARD10, ZNF394, RPL22, ARMH3, TSTD2, R3HDM4, ABT1, SPINDOC, GNB1, ABHD14B, SCARB2, SLC71A2, SH3BP4, DDA1, ARPP19

Weak evidence from PAR-CLIP, PMID 23708386 (1):
KPNA1

Weak evidence from PAR-CLIP, PMID 24398324 (1):
- TSPYL1 (TSPY like 1)

Weak evidence from PAR-CLIP, PMID 26701625 (19):
- CDKN1A (cyclin dependent kinase inhibitor 1A)
- REEP4 (receptor accessory protein 4)
- PEX26 (peroxisomal biogenesis factor 26)
- UGCG (UDP-glucose ceramide glucosyltransferase)
- ATP8A2 (ATPase phospholipid transporting 8A2)
- ELK4 (ETS transcription factor ELK4)
- GRAMD1B (GRAM domain containing 1B)
- CLUH (CLUH binding protein of NUMT mRNA)
- USP5 (ubiquitin specific peptidase 5)
- GPAT4 (glycerol-3-phosphate acyltransferase 4)
- SEC61A1 (SEC61 translocon subunit alpha 1)
- ATG2A (autophagy related 2A)
- PTPRJ (protein tyrosine phosphatase receptor type J)
- GDI1 (GDP dissociation inhibitor 1)
- ARGLU1 (arginine and glutamate rich 1)
- EREG (epiregulin)
- NPLOC4 (NPL4 homolog, ubiquitin recognition factor)
- MLX (MAX dimerization protein MLX)
- HDGF (heparin binding growth factor)

Weak evidence from PAR-CLIP, PMID 27292025 (22):
DDX52 OCIAD2 IRAK1BP1 STEAP2 TMEM65 RERE USP2 ATP6V1E1 KIF5B C6orf141 RAB5C RHNO1 RRP7A DDR1 TMEM9 PDF E2F5 BCAS4 PPFIBP1 IMPACT THOC5 B3GALNT2
